Curated chemical-gene interactions, Comparative Toxicogenomics Database
Organism: Rattus norvegicus

Interactions in context:
- MGST1 protein affects the metabolism of [the compound co-treated with Glutathione] (PMID 12470677)

Compound: 6-bromoacetyl-2-dimethylaminonaphthalene (MeSH C122155)
